Equation: a dipeptide(out) + ATP + H2O = a dipeptide(in) + ADP + phosphate + H(+)
Left side:
- a dipeptide [dipeptide zwitterion] (outside): CHEBI:90799; formula C4H6N2O3R2, charge 0; SMILES *C([NH3+])C(=O)NC(*)C(=O)[O-]
- ATP [ATP(4−)]: CHEBI:30616; formula C10H12N5O13P3, charge -4; SMILES Nc1ncnc2c1ncn2[C@@H]1O[C@H](COP(=O)([O-])OP(=O)([O-])OP(=O)([O-])[O-])[C@@H](O)[C@H]1O
- H2O [water]: CHEBI:15377; formula H2O, charge 0; SMILES O
Right side:
- a dipeptide [dipeptide zwitterion] (inside): CHEBI:90799; formula C4H6N2O3R2, charge 0; SMILES *C([NH3+])C(=O)NC(*)C(=O)[O-]
- ADP [ADP(3−)]: CHEBI:456216; formula C10H12N5O10P2, charge -3; SMILES Nc1ncnc2c1ncn2[C@@H]1O[C@H](COP(=O)([O-])OP(=O)([O-])[O-])[C@@H](O)[C@H]1O
- phosphate [hydrogenphosphate]: CHEBI:43474; formula HO4P, charge -2; SMILES O=P([O-])([O-])O
- H(+) [hydron]: CHEBI:15378; formula H, charge 1; SMILES [H+]
Reaction SMILES (left to right): *C([NH3+])C(=O)NC(*)C(=O)[O-].NC1=NC=NC2=C1N=CN2[C@@H]1O[C@H](COP(=O)([O-])OP(=O)([O-])OP(=O)([O-])[O-])[C@@H](O)[C@H]1O.[H]O[H]>>*C([NH3+])C(=O)NC(*)C(=O)[O-].NC1=NC=NC2=C1N=CN2[C@@H]1O[C@H](COP(=O)([O-])OP(=O)([O-])[O-])[C@@H](O)[C@H]1O.O=P([O-])([O-])O.[H+]
Status: approved, transport across a membrane, chemically balanced.
General form of 1 reaction(s):
- L-alanyl-L-glutamine(out) + ATP + H2O = L-alanyl-L-glutamine(in) + ADP + phosphate + H(+) (RHEA:37271)

Enzymes curated in Swiss-Prot (12 proteins, 8 organisms):
- Bacillus subtilis (strain 168): dppD (P26905; by similarity)
- Caldanaerobacter subterraneus subsp. tengcongensis (strain DSM 15242 / JCM 11007 / NBRC 100824 / MB4) (Thermoanaerobacter tengcongensis): dppD (Q8RDH4; by similarity)
- Escherichia coli (strain K12): dppD (P0AAG0; curator inference; PMID:7536291); dppF (P37313; curator inference; PMID:7536291)
- Escherichia coli O157:H7: dppD (P0AAG1; by similarity)
- Haemophilus influenzae (strain ATCC 51907 / DSM 11121 / KW20 / Rd): dppF (P45094; by similarity); dppD (P45095; by similarity)
- Lactococcus lactis subsp. cremoris (strain MG1363): dppD (A2RI77; curator inference; PMID:11409543); dppF (A2RI78; curator inference; PMID:11409543)
- Pseudomonas aeruginosa (strain UCBPP-PA14): dppD (A0A0H2ZGN6; by similarity); dppF (A0A0H2ZH52; by similarity)
- Shigella flexneri: dppD (P0AAG2; by similarity)

Literature: PMID:11409543, PMID:1956284, PMID:23385461, PMID:25338022

Enzyme classification: EC 7.4.2.9, ABC-type dipeptide transporter
Cross-references: EcoCyc ABC-8-RXN; MetaCyc ABC-8-RXN
Rhea entry RHEA:23120.
